Organism: Sorangium cellulosum (strain So ce56) (Polyangium cellulosum (strain So ce56))

Sub-pathway: N-formimidoyl-L-glutamate from L-histidine
Step 1 of 3: Histidine ammonia-lyase, gene hutH (sce6082), UniProt A9GFW6, EC 4.3.1.3
  L-histidine = trans-urocanate + NH4(+) [RHEA:21232]
  Location: Cytoplasm
  Evidence for the pathway: by sequence model

Pathway: L-histidine degradation into L-glutamate (amino-acid degradation) in Sorangium cellulosum (strain So ce56) (Polyangium cellulosum (strain So ce56)).
